MTX1: innate immunity interactions
Curated in InnateDB. Organism: Homo sapiens.

NR3C1 interacts with MTX1 (physical association; MTX1 rna). anti bait coimmunoprecipitation, epithelial cell, bronchial epithelial cell line, PMID 21148795